geraniol
Bos taurus, Comparative Toxicogenomics Database, MeSH C007836

Interactions in context:
- geraniol promotes the reaction [gamma-Aminobutyric Acid results in increased activity of [GABRA1 protein co-treated with GABRB1 protein]] (PMID 16569037)
